RHEA:82923: (2E,9Z)-hexadecadienoyl-CoA + H2O = (3S)-hydroxy-(9Z-hexadecenoyl)-CoA

Left side:
- (2E,9Z)-hexadecadienoyl-CoA [(2E,9Z)-hexadecadienoyl-CoA(4−)]: CHEBI:77549; formula C37H58N7O17P3S, charge -4; SMILES CCCCCC/C=C\CCCCC/C=C/C(=O)SCCNC(=O)CCNC(=O)[C@H](O)C(C)(C)COP(=O)([O-])OP(=O)([O-])OC[C@H]1O[C@@H](n2cnc3c(N)ncnc32)[C@H](O)[C@@H]1OP(=O)([O-])[O-]
- H2O [water]: CHEBI:15377; formula H2O, charge 0; SMILES O
Right side:
- (3S)-hydroxy-(9Z-hexadecenoyl)-CoA [(3S,9Z)-3-hydroxyhexadecenoyl-CoA(4−)]: CHEBI:232641; formula C37H60N7O18P3S, charge -4; SMILES CCCCCC/C=C\CCCCC[C@H](O)CC(=O)SCCNC(=O)CCNC(=O)[C@H](O)C(C)(C)COP(=O)([O-])OP(=O)([O-])OC[C@H]1O[C@@H](n2cnc3c(N)ncnc32)[C@H](O)[C@@H]1OP(=O)([O-])[O-]
Reaction SMILES (left to right): CCCCCC/C=C\CCCCC/C=C/C(=O)SCCNC(=O)CCNC(=O)[C@H](O)C(C)(C)COP(=O)([O-])OP(=O)([O-])OC[C@H]1O[C@@H](N2C=NC3=C2N=CN=C3N)[C@H](O)[C@@H]1OP(=O)([O-])[O-].[H]O[H]>>CCCCCC/C=C\CCCCC[C@H](O)CC(=O)SCCNC(=O)CCNC(=O)[C@H](O)C(C)(C)COP(=O)([O-])OP(=O)([O-])OC[C@H]1O[C@@H](N2C=NC3=C2N=CN=C3N)[C@H](O)[C@@H]1OP(=O)([O-])[O-]
Status: preliminary, chemically balanced.
Gene Ontology function: GO:0018812 3-hydroxyacyl-CoA dehydratase activity
Comment: Inferred from experimental evidence in parent RHEA:78915.
Specific form of: a long-chain (3S)-3-hydroxy fatty acyl-CoA = a long-chain (2E)-enoyl-CoA + H2O (RHEA:78915)

Enzymes curated in Swiss-Prot (4 proteins, 4 organisms):
- Homo sapiens (Human): HADHA, Trifunctional enzyme subunit alpha, mitochondrial (P40939; physiological direction left-to-right; curator inference; PMID:1550553, PMID:38372965, PMID:8135828, PMID:8163672)
- Mus musculus (Mouse): Hadha, Trifunctional enzyme subunit alpha, mitochondrial (Q8BMS1; physiological direction left-to-right; by similarity)
- Rattus norvegicus (Rat): Hadha, Trifunctional enzyme subunit alpha, mitochondrial (Q64428; physiological direction left-to-right; by similarity)
- Sus scrofa (Pig): HADHA, Trifunctional enzyme subunit alpha, mitochondrial (Q29554; physiological direction left-to-right; by similarity)

Literature: PMID:26474213
